MNXR170335: (RS)-linalool hydroxymutase

Reaction: linalool = (2E)-geraniol
Mass and charge balanced.
EC numbers: 5.4.4.8 (linalool isomerase)

The same reaction in each source database:
- KEGG R11866 ((RS)-linalool hydroxymutase): Linalool <=> Geraniol
- MetaCyc RXN-18768: (RS)-linalool <=> geraniol
- Rhea 54656: linalool = (2E)-geraniol
- ModelSEED rxn44861: Linalools = Geraniol
